Relations of Homo sapiens ZDHHC24 in Comparative Toxicogenomics Database, through Pathway Commons

ZDHHC24 is affected by acrylamide [PMID 32763439]; atrazine [PMID 22378314]; bisphenol A [PMID 29275510]; carbamazepine [PMID 25979313]; diazinon [PMID 22964155]; doxorubicin [PMID 29803840]; sunitinib [PMID 31533062]; valproic acid [PMID 17963808, 25979313, 37505509].